MICU2
Type: protein
Organism: Homo sapiens
Identifier: Q8IYU8
Protein name: Calcium uptake protein 2, mitochondrial

Targets:
MICU2 is a component of MCU_MICU2_variant (complex). PMID 32315830
MICU2 is a component of MCU_MICUB_variant (complex). PMID 32315830